Organism: Mus musculus

Receptors in cell-cell communication lists:
1. Cxcr2 (C-X-C chemokine receptor type 2): listed by Baccin 2020, Cain 2020, CellChatDB v2, CellTalkDB, ConnectomeDB2025, LIANA mouse consensus, NicheNet v1, OmniPath ligrecextra, Yuzwa 2016; CXCL signalling; secreted signaling; KEGG: mmu04060; inferred from the human pair; stimulation; Chemokine; secreted ligand; curators' verdict: not expressed; PMID 31311916, 21601983, 10593335, 9692902, 8702798, 16189514, 12964882, 22633458, 9485196, 10699158, 38339310
2. Cxcr1 (C-X-C chemokine receptor type 1): listed by Baccin 2020, Cain 2020, CellChatDB v2, ConnectomeDB2025, LIANA mouse consensus, NicheNet v1, OmniPath ligrecextra, Yuzwa 2016; CXCL signalling; secreted signaling; KEGG: mmu04060; inferred from the human pair; stimulation; Chemokine; secreted ligand; curators' verdict: not expressed; PMID 17197447, 9692902, 8702798, 16189514, 12964882, 22633458, 10593335, 9485196, 10699158, 38339310
3. Ackr1 (Atypical chemokine receptor 1): listed by Baccin 2020, Cain 2020, CellChatDB v2, CellTalkDB, ConnectomeDB2025, NicheNet v1, Yuzwa 2016; CXCL signalling; secreted signaling; KEGG: mmu04060; inferred from the human pair; predicted; Chemokine; secreted ligand; curators' verdict: scavenger; PMID 20643340, 15358176
4. Adra2a (Alpha-2A adrenergic receptor): listed by LIANA mouse consensus, NicheNet v1, OmniPath ligrecextra; predicted; PMID 32196115
5. Mtnr1a (Melatonin receptor type 1A): listed by LIANA mouse consensus, NicheNet v1, OmniPath ligrecextra; predicted; PMID 32196115
6. Grm7 (Metabotropic glutamate receptor 7): listed by LIANA mouse consensus, NicheNet v1; predicted
7. A0A0R4J0J4: listed by OmniPath ligrecextra; PMID 13679391, 15358176, 29637711, 10699158, 26740381
8. Ackr3 (Atypical chemokine receptor 3): listed by NicheNet v1; predicted
9. Adora1 (Adenosine receptor A1): listed by NicheNet v1; predicted
10. Adora3 (Adenosine receptor A3): listed by NicheNet v1; predicted
11. Adra2b (Alpha-2B adrenergic receptor): listed by NicheNet v1; predicted
12. Adra2c (Alpha-2C adrenergic receptor): listed by NicheNet v1; predicted
13. Agtr2 (Type-2 angiotensin II receptor): listed by NicheNet v1; predicted
14. Aplnr (Apelin receptor): listed by NicheNet v1; predicted
15. Bdkrb1 (B1 bradykinin receptor): listed by NicheNet v1; predicted
16. Bdkrb2 (B2 bradykinin receptor): listed by NicheNet v1; predicted
17. C3ar1 (C3a anaphylatoxin chemotactic receptor): listed by NicheNet v1; predicted
18. C5ar1 (C5a anaphylatoxin chemotactic receptor 1): listed by NicheNet v1; predicted
19. Casr (Extracellular calcium-sensing receptor): listed by NicheNet v1; predicted
20. Ccr1 (C-C chemokine receptor type 1): listed by NicheNet v1; predicted
21. Ccr10 (C-C chemokine receptor type 10): listed by NicheNet v1; predicted
22. Ccr2 (C-C chemokine receptor type 2): listed by NicheNet v1; predicted
23. Ccr3 (Probable C-C chemokine receptor type 3): listed by NicheNet v1; predicted
24. Ccr4 (C-C chemokine receptor type 4): listed by NicheNet v1; predicted
25. Ccr5 (C-C chemokine receptor type 5): listed by NicheNet v1; predicted
26. Ccr6 (C-C chemokine receptor type 6): listed by NicheNet v1; predicted
27. Ccr7 (C-C chemokine receptor type 7): listed by NicheNet v1; predicted
28. Ccr8 (C-C chemokine receptor type 8): listed by NicheNet v1; predicted
29. Ccr9 (C-C chemokine receptor type 9): listed by NicheNet v1; predicted
30. Chrm2 (Muscarinic acetylcholine receptor M2): listed by NicheNet v1; predicted
31. Chrm4 (Muscarinic acetylcholine receptor M4): listed by NicheNet v1; predicted
32. Cnr1 (Cannabinoid receptor 1): listed by NicheNet v1; predicted
33. Cnr2 (Cannabinoid receptor 2): listed by NicheNet v1; predicted
34. Cxcr3 (C-X-C chemokine receptor type 3): listed by NicheNet v1; predicted
35. Cxcr4 (C-X-C chemokine receptor type 4): listed by NicheNet v1; predicted
36. Cxcr5 (C-X-C chemokine receptor type 5): listed by NicheNet v1; predicted
37. Cxcr6 (C-X-C chemokine receptor type 6): listed by NicheNet v1; predicted
38. Drd2 (Dopamine receptor D2): listed by NicheNet v1; predicted
39. Drd3 (Dopamine receptor D3): listed by NicheNet v1; predicted
40. Drd4 (Dopamine receptor D4): listed by NicheNet v1; predicted
41. Fpr1 (N-formyl peptide receptor 1): listed by NicheNet v1; predicted
42. Fpr2 (Formyl peptide receptor 2): listed by NicheNet v1; predicted
43. G5E8D5: listed by OmniPath ligrecextra; PMID 32196115
44. Gabbr1 (Gamma-aminobutyric acid type B receptor subunit 1): listed by NicheNet v1; predicted
45. Gabbr2 (Gamma-aminobutyric acid type B receptor subunit 2): listed by NicheNet v1; predicted
46. Galr1 (Galanin receptor type 1): listed by NicheNet v1; predicted
47. Galr2 (Galanin receptor type 2): listed by NicheNet v1; predicted
48. Galr3 (Galanin receptor type 3): listed by NicheNet v1; predicted
49. Gper1 (G protein-coupled estrogen receptor 1): listed by NicheNet v1; predicted
50. Gpr17 (Uracil nucleotide/cysteinyl leukotriene receptor): listed by NicheNet v1; predicted
51. Gpr18 (N-arachidonyl glycine receptor): listed by NicheNet v1; predicted
52. Gpr55 (G protein-coupled receptor 55): listed by NicheNet v1; predicted
53. Grm2 (Metabotropic glutamate receptor 2): listed by NicheNet v1; predicted
54. Grm3 (Metabotropic glutamate receptor 3): listed by NicheNet v1; predicted
55. Grm4 (Metabotropic glutamate receptor 4): listed by NicheNet v1; predicted
56. Grm6 (Metabotropic glutamate receptor 6): listed by NicheNet v1; predicted
57. Grm8 (Metabotropic glutamate receptor 8): listed by NicheNet v1; predicted
58. Hcar1 (Hydroxycarboxylic acid receptor 1): listed by NicheNet v1; predicted
59. Hcar2 (Hydroxycarboxylic acid receptor 2): listed by NicheNet v1; predicted
60. Hrh3 (Histamine H3 receptor): listed by NicheNet v1; predicted
61. Hrh4 (Histamine H4 receptor): listed by NicheNet v1; predicted
62. Htr1a (5-hydroxytryptamine receptor 1A): listed by NicheNet v1; predicted
63. Htr1b (5-hydroxytryptamine receptor 1B): listed by NicheNet v1; predicted
64. Htr1d (5-hydroxytryptamine receptor 1D): listed by NicheNet v1; predicted
65. Htr1f (5-hydroxytryptamine receptor 1F): listed by NicheNet v1; predicted
66. Htr5a (5-hydroxytryptamine receptor 5A): listed by NicheNet v1; predicted
67. Lpar1 (Lysophosphatidic acid receptor 1): listed by NicheNet v1; predicted
68. Lpar2 (Lysophosphatidic acid receptor 2): listed by NicheNet v1; predicted
69. Lpar3 (Lysophosphatidic acid receptor 3): listed by NicheNet v1; predicted
70. Lpar5 (Lysophosphatidic acid receptor 5): listed by NicheNet v1; predicted
71. Mchr1 (Melanin-concentrating hormone receptor 1): listed by NicheNet v1; predicted
72. Mmp9 (Matrix metalloproteinase-9): listed by Ding 2016
73. Mtnr1b (Melatonin receptor type 1B): listed by NicheNet v1; predicted
74. Nmur1 (Neuromedin-U receptor 1): listed by NicheNet v1; predicted
75. Nmur2 (Neuromedin-U receptor 2): listed by NicheNet v1; predicted
76. Npbwr1 (Neuropeptides B/W receptor type 1): listed by NicheNet v1; predicted
77. Npy1r (Neuropeptide Y receptor type 1): listed by NicheNet v1; predicted
78. Npy2r (Neuropeptide Y receptor type 2): listed by NicheNet v1; predicted
79. Npy4r (Neuropeptide Y receptor type 4): listed by NicheNet v1; predicted
80. Npy5r (Neuropeptide Y receptor type 5): listed by NicheNet v1; predicted
81. Oprd1 (Delta-type opioid receptor): listed by NicheNet v1; predicted
82. Oprk1 (Kappa-type opioid receptor): listed by NicheNet v1; predicted
83. Oprl1 (Nociceptin receptor): listed by NicheNet v1; predicted
84. Oprm1 (Mu-type opioid receptor): listed by NicheNet v1; predicted
85. Oxgr1 (2-oxoglutarate receptor 1): listed by NicheNet v1; predicted
86. P2ry12 (P2Y purinoceptor 12): listed by NicheNet v1; predicted
87. P2ry13 (P2Y purinoceptor 13): listed by NicheNet v1; predicted
88. P2ry14 (P2Y purinoceptor 14): listed by NicheNet v1; predicted
89. P2ry4 (P2Y purinoceptor 4): listed by NicheNet v1; predicted
90. Pigr (Polymeric immunoglobulin receptor): listed by NicheNet v1; predicted
91. Ptgdr2 (Prostaglandin D2 receptor 2): listed by NicheNet v1; predicted
92. Ptger3 (Prostaglandin E2 receptor EP3 subtype): listed by NicheNet v1; predicted
93. Rxfp3 (Relaxin-3 receptor 1): listed by NicheNet v1; predicted
94. Rxfp4 (Relaxin-3 receptor 2): listed by NicheNet v1; predicted
95. S1pr1 (Sphingosine 1-phosphate receptor 1): listed by NicheNet v1; predicted
96. S1pr2 (Sphingosine 1-phosphate receptor 2): listed by NicheNet v1; predicted
97. S1pr3 (Sphingosine 1-phosphate receptor 3): listed by NicheNet v1; predicted
98. S1pr4 (Sphingosine 1-phosphate receptor 4): listed by NicheNet v1; predicted
99. S1pr5 (Sphingosine 1-phosphate receptor 5): listed by NicheNet v1; predicted
100. Sstr1 (Somatostatin receptor type 1): listed by NicheNet v1; predicted
101. Sstr2 (Somatostatin receptor type 2): listed by NicheNet v1; predicted
102. Sstr3 (Somatostatin receptor type 3): listed by NicheNet v1; predicted
103. Sstr4 (Somatostatin receptor type 4): listed by NicheNet v1; predicted
104. Sstr5 (Somatostatin receptor type 5): listed by NicheNet v1; predicted
105. Sucnr1 (Succinate receptor 1): listed by NicheNet v1; predicted
106. Tas2r108: listed by NicheNet v1; predicted
107. Tas2r114 (Taste receptor type 2 member 114): listed by NicheNet v1; predicted
108. Tas2r118: listed by NicheNet v1; predicted
109. Tas2r119 (Taste receptor type 2 member 119): listed by NicheNet v1; predicted
110. Tas2r120 (Taste receptor type 2 member 120): listed by NicheNet v1; predicted
111. Tas2r121: listed by NicheNet v1; predicted
112. Tas2r126: listed by NicheNet v1; predicted
113. Tas2r130: listed by NicheNet v1; predicted
114. Tas2r135 (Taste receptor type 2 member 135): listed by NicheNet v1; predicted
115. Tas2r136 (Taste receptor type 2 member 136): listed by NicheNet v1; predicted
116. Tas2r137: listed by NicheNet v1; predicted
117. Tas2r138: listed by NicheNet v1; predicted
118. Tas2r139: listed by NicheNet v1; predicted
119. Tas2r140 (Taste receptor type 2 member 140): listed by NicheNet v1; predicted
120. Tas2r144: listed by NicheNet v1; predicted

Ligand: Cxcl5
Protein name: C-X-C motif chemokine 5